Organism: Rhizobium etli (strain CIAT 652)

Sub-pathway: dUMP from dCTP (dUTP route)
Step 2 of 2: Deoxyuridine 5'-triphosphate nucleotidohydrolase, gene dut (RHECIAT_CH0000369), UniProt B3PZ69, EC 3.6.1.23
  dUTP + H2O = dUMP + diphosphate + H(+) [RHEA:10248]
  Cofactors: Mg(2+)
  Function: This enzyme is involved in nucleotide metabolism: it produces dUMP, the immediate precursor of thymidine nucleotides and it decreases the intracellular concentration of dUTP so that uracil cannot be incorporated into DNA.
  Evidence for the pathway: by sequence model

Pathway: dUMP biosynthesis (pyrimidine metabolism) in Rhizobium etli (strain CIAT 652).
